Text mining of the figure suggests these Homo sapiens genes: BMAL1, GABPA, NFE2L2, PRKAA1, PRKAA2, PRKAB1, PRKAB2, PRKAG1, PRKAG2, PRKAG3

Caption: Diagrammatic elucidation of the molecular mechanism of Metformin-mediated restoration of dysregulated Bmal1/Nrf2-dependent antioxidant protective pathway leading to cytoprotection and cataract prevention in response to Aging/oxidative stress. Oxidative stress/aging causes increase in ROS accumulation-driven dysregulation of AMPK/Bmal1/Nrf2 pathways. Our results demonstrated that organic cation transporter (OCTs) present in LECs and upregulated by Metformin treatment. This phenomenon evoked by Metformin can facilitate its increased cellular abundance, and thereby, promoting cellular health through the regulatory interactions of AMPK/Bmal1/Nrf2 and antioxidant genes within the conditions of cellular status and microenvironments during aging and oxidative stresses. We conclude that aging/oxidative stress induced injurious signaling pathways due to deterioration of antioxidant defense mechanism(s) during aging that underlies age-associated diseases; Metformin holds a great promise for combating aging-or oxidative-related pathobiology.
Paper: Obligatory Role of AMPK Activation and Antioxidant Defense Pathway in the Regulatory Effects of Metformin on Cellular Protection and Prevention of Lens Opacity. Bhavana Chhunchha, et al. Cells. 2022 Oct;11(19):3021. PMC9563310, F17
Pathway figure: Obligatory Role of AMPK Activation and Antioxidant Defense Pathway in the Regulatory Effects of Metformin on Cellular Protection and Prevention of Lens Opacity
